MNXR206045: reaction in the MetaNetX namespace

Reaction: diglyceride + H2O = R total + 1-(9Z,12Z-octadecadienoyl)-sn-glycerol
Not balanced or not checked.
Compounds:
- diglyceride (MNXM1560580; vmhM:dag_hs), C47H68O5, charge 0, SMILES CCC=CCC=CCC=CCC=CCC=CCC=CCCC(=O)OCC(CO)OC(=O)CCC=CCC=CCC=CCC=CCC=CCC=CCC
- H2O (WATER; mnx:WATER), H2O, charge 0, SMILES [H]O[H]
- R total (MNXM1563866; vmhM:Rtotal), CO2*, charge -1, SMILES [*]C(=O)[O-]
- 1-(9Z,12Z-octadecadienoyl)-sn-glycerol (MNXM62046; chebi:75561), C21H38O4, charge 0, SMILES CCCCC/C=C\C/C=C\CCCCCCCC(=O)OC[C@@H](O)CO

The same reaction in each source database:
- VMH MAGLINL_HSe: Water + diglyceride => h + R total + 1-Linoleoylglycerol
